HSBP1
Type: protein
Organism: Homo sapiens
Identifier: O75506
Protein name: Heat shock factor-binding protein 1

Targets:
HSBP1 down-regulates the activity of HSF1 by binding. PMID 9649501
HSBP1 up-regulates the quantity of WASH complex (complex) by relocalization. PMID 29844016